MNXR131652: D-alanine--alanyl-poly(glycerolphosphate) ligase

Reaction: D-alpha-aminobutyric acid + ATP + Alanyl-poly(glycerolphosphate) = D-2-Aminobutanoyl-alanyl-poly(glycerolphosphate) + ADP + phosphate
Not balanced or not checked.
EC numbers: 6.3.2.16 (D-alanine--alanyl-poly(glycerolphosphate) ligase)

The same reaction in each source database:
- SABIO-RK 12984: ATP + D-2-Aminobutyrate + Alanyl-poly(glycerolphosphate) = ADP + Phosphate + D-2-Aminobutanoyl-alanyl-poly(glycerolphosphate)
